Differential statin effect on cytokine production of monocytes or macrophages is mediated by differential geranylgeranylation-dependent Rac1 activation
The differential statin effect on cytokine production of monocytes or macrophages is mediated by differential geranylgeranylation-dependent Rac1 activation. Hang Fu, et al. Cell Death Dis. 2019 Dec;10(12):880. PMC6872739, F7

a Hypothesis and Summary—Monocytes and macrophages respond differentially to statin. Hypothesis: From our and other authors previous data we hypothesized that in Mo and Mac GGPP (blue/italic letters) might be present at different levels. Summary: This hypothesis appears to be correct, since in the present manuscript we show that statin does not significantly change the level of inflammatory cytokines in the monocytes. This was paralleled by a lack of changes in surface marker expression in the monocytes. However, we observed profound statin effects in overnight-differentiated macrophages. Green letters, high levels; orange letters, low levels. b Conclusion and Outlook—The statin effects on macrophages are geranylgeranylation-dependent. Conclusion: In the absence of statin (No Stat), high GGPP is present in the overnight-differentiated macrophages, which results in low Rac1-activation and low IL-1-levels. On the other hand, in the presence of statin (Stat) during the overnight differentiation, low GGPP is present, which results in enhanced Rac1- and subsequent high IL-1-levels. This was proven by external GGPP and GGTI: a) addition of GGPP (GGPPa; blue letters; blue arrow) to the Mac treated with statin reversed statin’s effect. b) On the other hand, addition of GGTI (GGTIb; blue letters; blue arrow) to Mac prepared without statin blocked the geranylgeranylation, resulting in high Rac1 and subsequent high IL-1. c) Addition of a Rac1-inhibitor (Rac-Ic; blue letters; blue arrow) to Mac prepared in the presence of statin may result in low Rac1-activity and, subsequently, in low IL-1-production. The open arrowheads indicate that the regulation pathway resulting in Rac1-activation is not yet defined. However, Rac1 may be regulated by some GEF, such as TIAM1, which may be determined in the future. Outlook: The retainment of function(s) in statin-treated Mac may be of importance in various diseases related to inflammatory processes, such as auto-inflammatory diseases, sepsis, cancer or atherosclerosis.

Possible Homo sapiens genes, matched automatically to the figure's text: IL1B, CR1, MERTK, CD163, RAC1
